Nucleus Accumbens Medium Spiny Neuron postsynapse depicting elements of a mechanistic scheme for increased incentive effects of palatable foods and cues
Nucleus Accumbens AMPA Receptor Trafficking Upregulated by Food Restriction: An Unintended Target for Drugs of Abuse and Forbidden Foods. Kenneth D. Carr. Curr Opin Behav Sci. 2016 Jun;9:32-39. PMC4699792, Figure 1

Nucleus Accumbens Medium Spiny Neuron postsynapse depicting elements of a mechanistic scheme for increased incentive effects of palatable foods and cues. Relative to the ad libitum fed state (above) food restriction (below) is associated with a decrease in basal and stimulated dopamine release which leads to compensatory upregulation of stimulus-induced signaling downstream of the D1 receptor. This, and decreased levels of the phosphatase, calcineurin, increase phosphorylation of GluA1 at Ser845. In addition, food restriction-induced insertion of GluA2-lacking Ca2+-permeable AMPARs increases excitatory synaptic strength and enables Ca2+-dependent signaling, a second pathway to Ser845 phosphorylation, and trafficking of GluA1-containing AMPARs to the extrasynaptic membrane, increasing the pool positioned for synaptic insertion.
